MNXR112845: R09421

Reaction: 4-[(Hydroxymethyl)nitrosoamino]-1-(3-pyridinyl)-1-butanone + NADP(+) + H2O = H(+) + 4-(N-nitrosomethylamino)-1-(3-pyridyl)butan-1-one + O2 + NADPH
Mass and charge balanced.
Compounds:
- 4-[(Hydroxymethyl)nitrosoamino]-1-(3-pyridinyl)-1-butanone (MNXM10162; chebi:82561), C10H13N3O3, charge 0, SMILES O=NN(CO)CCCC(=O)C1=CN=CC=C1
- NADP(+) (MNXM5; chebi:58349), C21H25N7O17P3, charge -3, SMILES NC(=O)C1=CC=C[N+]([C@@H]2O[C@H](COP(=O)([O-])OP(=O)([O-])OC[C@H]3O[C@@H](N4C=NC5=C4N=CN=C5N)[C@H](OP(=O)([O-])[O-])[C@@H]3O)[C@@H](O)[C@H]2O)=C1
- H2O (WATER; mnx:WATER), H2O, charge 0, SMILES [H]O[H]
- H(+) (MNXM1; mnx:PROTON), H, charge 1, SMILES [H+]
- 4-(N-nitrosomethylamino)-1-(3-pyridyl)butan-1-one (MNXM5537; chebi:32692), C10H13N3O2, charge 0, SMILES CN(CCCC(=O)C1=CC=CN=C1)N=O
- O2 (MNXM735438; chebi:15379), O2, charge 0, SMILES O=O
- NADPH (MNXM738702; chebi:57783), C21H26N7O17P3, charge -4, SMILES NC(=O)C1=CN([C@@H]2O[C@H](COP(=O)([O-])OP(=O)([O-])OC[C@H]3O[C@@H](N4C=NC5=C4N=CN=C5N)[C@H](OP(=O)([O-])[O-])[C@@H]3O)[C@@H](O)[C@H]2O)C=CC1
EC numbers: 1.14.14.-; 1.14.14.1 (unspecific monooxygenase)

The same reaction in each source database:
- KEGG R09421: 4-(N-Nitrosomethylamino)-1-(3-pyridyl)-1-butanone + Oxygen + NADPH + H+ <=> 4-[(Hydroxymethyl)nitrosoamino]-1-(3-pyridinyl)-1-butanone + H2O + NADP+
- ModelSEED rxn16258 (R09421): NADPH + O2 + H+ + NNK (carcinogen) = H2O + NADP + 4-[(Hydroxymethyl)nitrosoamino]-1-(3-pyridinyl)-1-butanone
- VMH HMR_7060: O2 + h + Nicotinamide adenine dinucleotide phosphate - reduced + 4-(N-Nitrosomethylamino)-1-(3-Pyridyl)-1-Butanone => Water + Nicotinamide adenine dinucleotide phosphate + 4-[(Hydroxymethyl)Nitrosoamino]-1-(3-Pyridinyl)-1-Butanone
